HMG2, 3-hydroxy-3-methylglutaryl-coenzyme A reductase 2 (Arabidopsis thaliana)

Lipid-related gene in the LIPID MAPS Proteome Database (LMP009688). Gene ID 816244. UniProt P43256.

Synonyms: 3-hydroxy-3-methylglutaryl-CoA reductase 2; 3-HYDROXY-3-METHYLGLUTARYL-COENZYME A REDUCTASE 2; F5J6.1; F5J6_1; HMG2; HMGR2
Alternate names: 3-hydroxy-3-methylglutaryl-coenzyme A reductase 2
EC Number: 1.1.1.34
Summary: Encodes a 3-hydroxy-3-methylglutaryl-CoA reductase (HMGR) that is involved in the synthesis of sterol and triterpenoid compounds.
Catalytic Activity: (R)-mevalonate + CoA + 2 NADP(+) = (S)-3- hydroxy-3-methylglutaryl-CoA + 2 NADPH. {ECO:0000255 PROSITE- ProRule:PRU10003}.
Disruption Phenotype: No visible phenotype under normal growth conditions, but 25% lower levels in triterpenoids content and 15% lower levels in sterol content. Hmg1 and hmg2 double mutants are lethal during male gametophyte development. {ECO:0000269 PubMed:14871314, ECO:0000269 PubMed:17917299, ECO:0000269 PubMed:19363204}.
Enzyme Regulation: Regulated at the post-translational level in response to alterations of the sphingolipid and the sterol biosynthetic pathways. {ECO:0000269 PubMed:19041104}.
Function: Catalyzes the synthesis of mevalonate. The specific precursor of all isoprenoid compounds present in plants. {ECO:0000269 PubMed:14871314, ECO:0000269 PubMed:17917299, ECO:0000269 PubMed:19041104, ECO:0000269 PubMed:19363204}.
Induction: Not regulated by myriocin, squalestatin or terbinafine. {ECO:0000269 PubMed:19041104}.
Pathway: Metabolic intermediate biosynthesis; (R)-mevalonate biosynthesis; (R)-mevalonate from acetyl-CoA: step 3/3.
Similarity: Belongs to the HMG-CoA reductase family. {ECO:0000305}.
Subcellular Location: Endoplasmic reticulum membrane {ECO:0000269 PubMed:8302869}; Multi-pass membrane protein {ECO:0000269 PubMed:8302869}.
Tissue Specificity: Restricted to young seedlings, roots, and inflorescences. Expressed in root tips, shoot apex, secretory zone of the stigma, microspores, mature pollen grains, gynoecium vascular tissue and fertilized ovules. {ECO:0000269 PubMed:19363204, ECO:0000269 PubMed:7780305, ECO:0000269 PubMed:8302869}.
KEGG pathways: Terpenoid backbone biosynthesis
Reactome pathways: Activation of gene expression by SREBF (SREBP); Cholesterol biosynthesis
GO function: hydroxymethylglutaryl-CoA reductase activity (ISS); hydroxymethylglutaryl-CoA reductase (NADPH) activity (IEA); NADP binding (IEA)
GO process: coenzyme A metabolic process (IEA); isoprenoid biosynthetic process (TAS); sterol biosynthetic process (IMP); triterpenoid biosynthetic process (IMP)
GO component: endoplasmic reticulum (IEA); integral component of membrane (IEA); intracellular membrane-bounded organelle (IDA)
Domains: Hydroxymethylglutaryl-CoA reductase, N-terminal; Hydroxymethylglutaryl-CoA reductase, class I/II; Hydroxymethylglutaryl-CoA reductase, class I/II, NAD/NADP-binding domain; Hydroxymethylglutaryl-CoA reductase, class I/II, catalytic domain; Hydroxymethylglutaryl-CoA reductase, class I/II, conserved site; Hydroxymethylglutaryl-CoA reductase, class I/II, substrate-binding domain; Hydroxymethylglutaryl-CoA reductase, eukaryotic/arcaheal type